perfluorooctanoic acid (part 8 of 9)
Rattus norvegicus, Comparative Toxicogenomics Database, MeSH C023036

- [Zeranol co-treated with perfluorooctanoic acid] results in increased expression of SEMA3E mRNA (PMID 35163327)
- [Zeranol co-treated with perfluorooctanoic acid] results in increased expression of SEMA3G mRNA (PMID 35163327)
- [Zeranol co-treated with perfluorooctanoic acid] results in increased expression of SEMA4B mRNA (PMID 35163327)
- [Zeranol co-treated with perfluorooctanoic acid] results in decreased expression of SEMA4G mRNA (PMID 35163327)
- [Zeranol co-treated with perfluorooctanoic acid] results in increased expression of SEMA6B mRNA (PMID 35163327)
- [Zeranol co-treated with perfluorooctanoic acid] results in decreased expression of SEMA6C mRNA (PMID 35163327)
- [Zeranol co-treated with perfluorooctanoic acid] results in increased expression of SEMA7A mRNA (PMID 35163327)
- [Zeranol co-treated with perfluorooctanoic acid] results in decreased expression of SENP8 mRNA (PMID 35163327)
- [Zeranol co-treated with perfluorooctanoic acid] results in decreased expression of SERPINA1 mRNA (PMID 35163327)
- [Zeranol co-treated with perfluorooctanoic acid] results in increased expression of SERPINA12 mRNA (PMID 35163327)
- [Zeranol co-treated with perfluorooctanoic acid] results in decreased expression of SERTAD4 mRNA (PMID 35163327)
- [Zeranol co-treated with perfluorooctanoic acid] results in increased expression of SEZ6 mRNA (PMID 35163327)
- [Zeranol co-treated with perfluorooctanoic acid] results in increased expression of SEZ6L2 mRNA (PMID 35163327)
- [Zeranol co-treated with perfluorooctanoic acid] results in increased expression of SF3B6 mRNA (PMID 35163327)
- [Zeranol co-treated with perfluorooctanoic acid] results in decreased expression of SFN mRNA (PMID 35163327)
- [Zeranol co-treated with perfluorooctanoic acid] results in increased expression of SFRP5 mRNA (PMID 35163327)
- [Zeranol co-treated with perfluorooctanoic acid] results in decreased expression of SFT2D2 mRNA (PMID 35163327)
- [Zeranol co-treated with perfluorooctanoic acid] results in increased expression of SFXN1 mRNA (PMID 35163327)
- [Zeranol co-treated with perfluorooctanoic acid] results in increased expression of SGCA mRNA (PMID 35163327)
- [Zeranol co-treated with perfluorooctanoic acid] affects the expression of SGCG mRNA (PMID 35163327)
- [Zeranol co-treated with perfluorooctanoic acid] results in decreased expression of SH2D7 mRNA (PMID 35163327)
- [Zeranol co-treated with perfluorooctanoic acid] results in decreased expression of SH3BGR mRNA (PMID 35163327)
- [Zeranol co-treated with perfluorooctanoic acid] results in increased expression of SH3BGRL mRNA (PMID 35163327)
- [Zeranol co-treated with perfluorooctanoic acid] results in increased expression of SH3D21 mRNA (PMID 35163327)
- [Zeranol co-treated with perfluorooctanoic acid] results in increased expression of SH3GL2 mRNA (PMID 35163327)
- [Zeranol co-treated with perfluorooctanoic acid] results in decreased expression of SHANK2 mRNA (PMID 35163327)
- [Zeranol co-treated with perfluorooctanoic acid] results in decreased expression of SHC3 mRNA (PMID 35163327)
- [Zeranol co-treated with perfluorooctanoic acid] results in decreased expression of SHC4 mRNA (PMID 35163327)
- [Zeranol co-treated with perfluorooctanoic acid] results in decreased expression of SHH mRNA (PMID 35163327)
- [Zeranol co-treated with perfluorooctanoic acid] results in decreased expression of SIDT1 mRNA (PMID 35163327)
- [Zeranol co-treated with perfluorooctanoic acid] results in decreased expression of SIM2 mRNA (PMID 35163327)
- [Zeranol co-treated with perfluorooctanoic acid] results in decreased expression of SIMC1 mRNA (PMID 35163327)
- [Zeranol co-treated with perfluorooctanoic acid] results in decreased expression of SIPA1L3 mRNA (PMID 35163327)
- [Zeranol co-treated with perfluorooctanoic acid] results in decreased expression of SIX1 mRNA (PMID 35163327)
- [Zeranol co-treated with perfluorooctanoic acid] results in decreased expression of SIX4 mRNA (PMID 35163327)
- [Zeranol co-treated with perfluorooctanoic acid] results in increased expression of SLC13A1 mRNA (PMID 35163327)
- [Zeranol co-treated with perfluorooctanoic acid] results in increased expression of SLC13A3 mRNA (PMID 35163327)
- [Zeranol co-treated with perfluorooctanoic acid] results in decreased expression of SLC16A3 mRNA (PMID 35163327)
- [Zeranol co-treated with perfluorooctanoic acid] results in increased expression of SLC17A5 mRNA (PMID 35163327)
- [Zeranol co-treated with perfluorooctanoic acid] results in increased expression of SLC17A8 mRNA (PMID 35163327)
- [Zeranol co-treated with perfluorooctanoic acid] results in decreased expression of SLC17A9 mRNA (PMID 35163327)
- [Zeranol co-treated with perfluorooctanoic acid] affects the expression of SLC1A1 mRNA (PMID 35163327)
- [Zeranol co-treated with perfluorooctanoic acid] results in increased expression of SLC1A4 mRNA (PMID 35163327)
- [Zeranol co-treated with perfluorooctanoic acid] results in increased expression of SLC1A7 mRNA (PMID 35163327)
- [Zeranol co-treated with perfluorooctanoic acid] results in increased expression of SLC22A3 mRNA (PMID 35163327)
- perfluorooctanoic acid inhibits the reaction [SLC22A6 protein results in increased import of p-Aminohippuric Acid] (PMID 19915082)
- SLC22A6 protein results in increased import of perfluorooctanoic acid (PMID 19915082)
- SLC22A7 protein affects the transport of perfluorooctanoic acid (PMID 11879818)
- perfluorooctanoic acid inhibits the reaction [SLC22A8 protein results in increased import of estrone sulfate] (PMID 19915082)
- SLC22A8 protein affects the transport of perfluorooctanoic acid (PMID 11879818)
- SLC22A8 protein results in increased import of perfluorooctanoic acid (PMID 19915082)
- [Zeranol co-treated with perfluorooctanoic acid] results in decreased expression of SLC23A1 mRNA (PMID 35163327)
- [Zeranol co-treated with perfluorooctanoic acid] results in increased expression of SLC24A3 mRNA (PMID 35163327)
- [Zeranol co-treated with perfluorooctanoic acid] results in increased expression of SLC25A10 mRNA (PMID 35163327)
- [Zeranol co-treated with perfluorooctanoic acid] results in increased expression of SLC25A21 mRNA (PMID 35163327)
- [Zeranol co-treated with perfluorooctanoic acid] results in decreased expression of SLC25A27 mRNA (PMID 35163327)
- [Zeranol co-treated with perfluorooctanoic acid] results in increased expression of SLC25A30 mRNA (PMID 35163327)
- [Zeranol co-treated with perfluorooctanoic acid] results in decreased expression of SLC25A36 mRNA (PMID 35163327)
- [Zeranol co-treated with perfluorooctanoic acid] results in decreased expression of SLC25A4 mRNA (PMID 35163327)
- [Zeranol co-treated with perfluorooctanoic acid] results in decreased expression of SLC25A43 mRNA (PMID 35163327)
- [Zeranol co-treated with perfluorooctanoic acid] results in increased expression of SLC27A1 mRNA (PMID 35163327)
- [Zeranol co-treated with perfluorooctanoic acid] results in increased expression of SLC27A6 mRNA (PMID 35163327)
- [Zeranol co-treated with perfluorooctanoic acid] results in increased expression of SLC28A2 mRNA (PMID 35163327)
- [Zeranol co-treated with perfluorooctanoic acid] results in decreased expression of SLC28A3 mRNA (PMID 35163327)
- [Zeranol co-treated with perfluorooctanoic acid] results in increased expression of SLC2A4 mRNA (PMID 35163327)
- [Zeranol co-treated with perfluorooctanoic acid] affects the expression of SLC2A9 mRNA (PMID 35163327)
- [Zeranol co-treated with perfluorooctanoic acid] results in increased expression of SLC31A2 mRNA (PMID 35163327)
- [Zeranol co-treated with perfluorooctanoic acid] results in decreased expression of SLC34A2 mRNA (PMID 35163327)
- [Zeranol co-treated with perfluorooctanoic acid] results in decreased expression of SLC35F3 mRNA (PMID 35163327)
- [Zeranol co-treated with perfluorooctanoic acid] results in increased expression of SLC37A4 mRNA (PMID 35163327)
- [Zeranol co-treated with perfluorooctanoic acid] results in decreased expression of SLC38A4 mRNA (PMID 35163327)
- [Zeranol co-treated with perfluorooctanoic acid] results in increased expression of SLC39A13 mRNA (PMID 35163327)
- [Zeranol co-treated with perfluorooctanoic acid] results in decreased expression of SLC41A3 mRNA (PMID 35163327)
- [Zeranol co-treated with perfluorooctanoic acid] results in increased expression of SLC47A1 mRNA (PMID 35163327)
- [Zeranol co-treated with perfluorooctanoic acid] results in decreased expression of SLC4A11 mRNA (PMID 35163327)
- [Zeranol co-treated with perfluorooctanoic acid] results in increased expression of SLC4A4 mRNA (PMID 35163327)
- [Zeranol co-treated with perfluorooctanoic acid] results in increased expression of SLC6A6 mRNA (PMID 35163327)
- [Zeranol co-treated with perfluorooctanoic acid] results in increased expression of SLC7A10 mRNA (PMID 35163327)
- [Zeranol co-treated with perfluorooctanoic acid] results in decreased expression of SLC8A3 mRNA (PMID 35163327)
- [Zeranol co-treated with perfluorooctanoic acid] results in decreased expression of SLC9A4 mRNA (PMID 35163327)
- [Zeranol co-treated with perfluorooctanoic acid] results in increased expression of SLC9B2 mRNA (PMID 35163327)
- naringin inhibits the reaction [SLCO1A1 protein results in increased uptake of perfluorooctanoic acid] (PMID 19616083)
- p-Aminohippuric Acid inhibits the reaction [SLCO1A1 protein results in increased uptake of perfluorooctanoic acid] (PMID 19616083)
- perfluorooctanoic acid inhibits the reaction [SLCO1A1 protein results in increased uptake of estrone sulfate] (PMID 19616083)
- SLCO1A1 protein results in increased uptake of perfluorooctanoic acid (PMID 19616083)
- Sulfobromophthalein inhibits the reaction [SLCO1A1 protein results in increased uptake of perfluorooctanoic acid] (PMID 19616083)
- Taurocholic Acid inhibits the reaction [SLCO1A1 protein results in increased uptake of perfluorooctanoic acid] (PMID 19616083)
- [Zeranol co-treated with perfluorooctanoic acid] results in increased expression of SLFN5 mRNA (PMID 35163327)
- [Zeranol co-treated with perfluorooctanoic acid] results in decreased expression of SLITRK1 mRNA (PMID 35163327)
- [Zeranol co-treated with perfluorooctanoic acid] results in decreased expression of SLITRK2 mRNA (PMID 35163327)
- [Zeranol co-treated with perfluorooctanoic acid] results in decreased expression of SLN mRNA (PMID 35163327)
- [Zeranol co-treated with perfluorooctanoic acid] results in decreased expression of SMARCD3 mRNA (PMID 35163327)
- [Zeranol co-treated with perfluorooctanoic acid] results in decreased expression of SMCO1 mRNA (PMID 35163327)
- [Zeranol co-treated with perfluorooctanoic acid] results in decreased expression of SMIM22 mRNA (PMID 35163327)
- [Zeranol co-treated with perfluorooctanoic acid] results in decreased expression of SMIM26 mRNA (PMID 35163327)
- [Zeranol co-treated with perfluorooctanoic acid] results in increased expression of SMIM33 mRNA (PMID 35163327)
- [Zeranol co-treated with perfluorooctanoic acid] results in increased expression of SMIM7 mRNA (PMID 35163327)
- [Zeranol co-treated with perfluorooctanoic acid] results in decreased expression of SMOC2 mRNA (PMID 35163327)
- [Zeranol co-treated with perfluorooctanoic acid] results in decreased expression of SMOX mRNA (PMID 35163327)
- [Zeranol co-treated with perfluorooctanoic acid] results in increased expression of SMPD3 mRNA (PMID 35163327)
- [Zeranol co-treated with perfluorooctanoic acid] results in decreased expression of SMPX mRNA (PMID 35163327)
- [Zeranol co-treated with perfluorooctanoic acid] results in decreased expression of SMS mRNA (PMID 35163327)
- [Zeranol co-treated with perfluorooctanoic acid] results in decreased expression of SMTNL1 mRNA (PMID 35163327)
- [Zeranol co-treated with perfluorooctanoic acid] results in decreased expression of SMTNL2 mRNA (PMID 35163327)
- [Zeranol co-treated with perfluorooctanoic acid] results in decreased expression of SMYD1 mRNA (PMID 35163327)
- [Zeranol co-treated with perfluorooctanoic acid] results in decreased expression of SNAI2 mRNA (PMID 35163327)
- [Zeranol co-treated with perfluorooctanoic acid] results in increased expression of SNCA mRNA (PMID 35163327)
- [Zeranol co-treated with perfluorooctanoic acid] results in decreased expression of SNHG11 mRNA (PMID 35163327)
- [Zeranol co-treated with perfluorooctanoic acid] results in increased expression of SNTA1 mRNA (PMID 35163327)
- [Zeranol co-treated with perfluorooctanoic acid] results in decreased expression of SNX11 mRNA (PMID 35163327)
- [Zeranol co-treated with perfluorooctanoic acid] results in increased expression of SNX21 mRNA (PMID 35163327)
- [Zeranol co-treated with perfluorooctanoic acid] results in decreased expression of SOBP mRNA (PMID 35163327)
- [Zeranol co-treated with perfluorooctanoic acid] results in decreased expression of SOCS1 mRNA (PMID 35163327)
- [Zeranol co-treated with perfluorooctanoic acid] results in increased expression of SORBS1 mRNA (PMID 35163327)
- [Zeranol co-treated with perfluorooctanoic acid] results in decreased expression of SOSTDC1 mRNA (PMID 35163327)
- [Zeranol co-treated with perfluorooctanoic acid] results in decreased expression of SOWAHB mRNA (PMID 35163327)
- [Zeranol co-treated with perfluorooctanoic acid] results in decreased expression of SOX8 mRNA (PMID 35163327)
- [Zeranol co-treated with perfluorooctanoic acid] results in increased expression of SOX9 mRNA (PMID 35163327)
- [Zeranol co-treated with perfluorooctanoic acid] results in increased expression of SPARC mRNA (PMID 35163327)
- [Zeranol co-treated with perfluorooctanoic acid] results in decreased expression of SPATA2L mRNA (PMID 35163327)
- [Zeranol co-treated with perfluorooctanoic acid] results in decreased expression of SPCS3 mRNA (PMID 35163327)
- [Zeranol co-treated with perfluorooctanoic acid] results in decreased expression of SPINK8 mRNA (PMID 35163327)
- [Zeranol co-treated with perfluorooctanoic acid] results in decreased expression of SPON2 mRNA (PMID 35163327)
- [Zeranol co-treated with perfluorooctanoic acid] results in decreased expression of SPRR1A mRNA (PMID 35163327)
- [Zeranol co-treated with perfluorooctanoic acid] results in decreased expression of SPTBN4 mRNA (PMID 35163327)
- [Zeranol co-treated with perfluorooctanoic acid] results in decreased expression of SRCIN1 mRNA (PMID 35163327)
- [Zeranol co-treated with perfluorooctanoic acid] results in decreased expression of SRGAP3 mRNA (PMID 35163327)
- [Zeranol co-treated with perfluorooctanoic acid] results in decreased expression of SRL mRNA (PMID 35163327)
- [Zeranol co-treated with perfluorooctanoic acid] results in decreased expression of SRPK3 mRNA (PMID 35163327)
- [Zeranol co-treated with perfluorooctanoic acid] results in decreased expression of SSR2 mRNA (PMID 35163327)
- [Zeranol co-treated with perfluorooctanoic acid] results in decreased expression of ST14 mRNA (PMID 35163327)
- [Zeranol co-treated with perfluorooctanoic acid] results in increased expression of ST6GALNAC2 mRNA (PMID 35163327)
- [Zeranol co-treated with perfluorooctanoic acid] results in decreased expression of STAC3 mRNA (PMID 35163327)
- [Zeranol co-treated with perfluorooctanoic acid] results in increased expression of STARD3NL mRNA (PMID 35163327)
- [Zeranol co-treated with perfluorooctanoic acid] affects the expression of STARD4 mRNA (PMID 35163327)
- [Zeranol co-treated with perfluorooctanoic acid] results in decreased expression of STATH mRNA (PMID 35163327)
- [Zeranol co-treated with perfluorooctanoic acid] results in decreased expression of STEAP1 mRNA (PMID 35163327)
- [Zeranol co-treated with perfluorooctanoic acid] results in increased expression of STEAP3 mRNA (PMID 35163327)
- [Zeranol co-treated with perfluorooctanoic acid] results in decreased expression of STK26 mRNA (PMID 35163327)
- [Zeranol co-treated with perfluorooctanoic acid] results in increased expression of STOM mRNA (PMID 35163327)
- [Zeranol co-treated with perfluorooctanoic acid] results in decreased expression of STOML3 mRNA (PMID 35163327)
- [Zeranol co-treated with perfluorooctanoic acid] results in decreased expression of STON2 mRNA (PMID 35163327)
- [Zeranol co-treated with perfluorooctanoic acid] results in decreased expression of STOX2 mRNA (PMID 35163327)
- [Zeranol co-treated with perfluorooctanoic acid] results in decreased expression of STYK1 mRNA (PMID 35163327)
- [Zeranol co-treated with perfluorooctanoic acid] results in decreased expression of STYXL2 mRNA (PMID 35163327)
- [Zeranol co-treated with perfluorooctanoic acid] results in increased expression of SUCNR1 mRNA (PMID 35163327)
- [Zeranol co-treated with perfluorooctanoic acid] results in increased expression of SULF2 mRNA (PMID 35163327)
- [Zeranol co-treated with perfluorooctanoic acid] results in increased expression of SULT1A1 mRNA (PMID 35163327)
- [Zeranol co-treated with perfluorooctanoic acid] results in decreased expression of SULT1E1 mRNA (PMID 35163327)
- [Zeranol co-treated with perfluorooctanoic acid] results in decreased expression of SV2A mRNA (PMID 35163327)
- [Zeranol co-treated with perfluorooctanoic acid] results in decreased expression of SYN2 mRNA (PMID 35163327)
- [Zeranol co-treated with perfluorooctanoic acid] results in decreased expression of SYNC mRNA (PMID 35163327)
- [Zeranol co-treated with perfluorooctanoic acid] results in decreased expression of SYNGAP1 mRNA (PMID 35163327)
- [Zeranol co-treated with perfluorooctanoic acid] results in decreased expression of SYNJ2 mRNA (PMID 35163327)
- [Zeranol co-treated with perfluorooctanoic acid] results in decreased expression of SYNM mRNA (PMID 35163327)
- [Zeranol co-treated with perfluorooctanoic acid] results in decreased expression of SYNPO2L mRNA (PMID 35163327)
- [Zeranol co-treated with perfluorooctanoic acid] results in decreased expression of SYPL2 mRNA (PMID 35163327)
- [Zeranol co-treated with perfluorooctanoic acid] results in increased expression of SYT12 mRNA (PMID 35163327)
- [Zeranol co-treated with perfluorooctanoic acid] results in increased expression of SYT17 mRNA (PMID 35163327)
- [Zeranol co-treated with perfluorooctanoic acid] results in decreased expression of SYTL3 mRNA (PMID 35163327)
- [Zeranol co-treated with perfluorooctanoic acid] results in increased expression of TAB3 mRNA (PMID 35163327)
- [Zeranol co-treated with perfluorooctanoic acid] results in decreased expression of TAFA5 mRNA (PMID 35163327)
- [Zeranol co-treated with perfluorooctanoic acid] results in increased expression of TAFA5 mRNA (PMID 35163327)
- [Zeranol co-treated with perfluorooctanoic acid] results in decreased expression of TAGLN mRNA (PMID 35163327)
- [Zeranol co-treated with perfluorooctanoic acid] results in increased expression of TAGLN mRNA (PMID 35163327)
- [Zeranol co-treated with perfluorooctanoic acid] results in decreased expression of TANC2 mRNA (PMID 35163327)
- [Zeranol co-treated with perfluorooctanoic acid] results in decreased expression of TARDBP mRNA (PMID 35163327)
- [Zeranol co-treated with perfluorooctanoic acid] results in increased expression of TBC1D9 mRNA (PMID 35163327)
- [Zeranol co-treated with perfluorooctanoic acid] results in decreased expression of TBX1 mRNA (PMID 35163327)
- [Zeranol co-treated with perfluorooctanoic acid] results in decreased expression of TBX15 mRNA (PMID 35163327)
- [Zeranol co-treated with perfluorooctanoic acid] results in increased expression of TBX2 mRNA (PMID 35163327)
- [Zeranol co-treated with perfluorooctanoic acid] results in decreased expression of TBX3 mRNA (PMID 35163327)
- [Zeranol co-treated with perfluorooctanoic acid] results in decreased expression of TCEA3 mRNA (PMID 35163327)
- [Zeranol co-treated with perfluorooctanoic acid] results in decreased expression of TCEAL5 mRNA (PMID 35163327)
- [Zeranol co-treated with perfluorooctanoic acid] results in decreased expression of TCEAL7 mRNA (PMID 35163327)
- [Zeranol co-treated with perfluorooctanoic acid] results in increased expression of TCF15 mRNA (PMID 35163327)
- [Zeranol co-treated with perfluorooctanoic acid] results in increased expression of TCF7 mRNA (PMID 35163327)
- [Zeranol co-treated with perfluorooctanoic acid] results in increased expression of TCF7L1 mRNA (PMID 35163327)
- [Zeranol co-treated with perfluorooctanoic acid] results in decreased expression of TCHH mRNA (PMID 35163327)
- [Zeranol co-treated with perfluorooctanoic acid] results in increased expression of TCIM mRNA (PMID 35163327)
- [Zeranol co-treated with perfluorooctanoic acid] results in increased expression of TCN2 mRNA (PMID 35163327)
- [Zeranol co-treated with perfluorooctanoic acid] results in increased expression of TDRP mRNA (PMID 35163327)
- [Zeranol co-treated with perfluorooctanoic acid] results in decreased expression of TEAD2 mRNA (PMID 35163327)
- [Zeranol co-treated with perfluorooctanoic acid] results in increased expression of TECTB mRNA (PMID 35163327)
- [Zeranol co-treated with perfluorooctanoic acid] results in increased expression of TEF mRNA (PMID 35163327)
- [Zeranol co-treated with perfluorooctanoic acid] results in increased expression of TEKT3 mRNA (PMID 35163327)
- [Zeranol co-treated with perfluorooctanoic acid] results in decreased expression of TENM3 mRNA (PMID 35163327)
- [Zeranol co-treated with perfluorooctanoic acid] results in decreased expression of TES mRNA (PMID 35163327)
- [Zeranol co-treated with perfluorooctanoic acid] results in decreased expression of TET1 mRNA (PMID 35163327)
- [Zeranol co-treated with perfluorooctanoic acid] results in increased expression of TEX264 mRNA (PMID 35163327)
- [Zeranol co-treated with perfluorooctanoic acid] results in decreased expression of TEX30 mRNA (PMID 35163327)
- [Zeranol co-treated with perfluorooctanoic acid] results in increased expression of TEX36 mRNA (PMID 35163327)
- [Zeranol co-treated with perfluorooctanoic acid] results in increased expression of TFAP2A mRNA (PMID 35163327)
- [Zeranol co-treated with perfluorooctanoic acid] results in increased expression of TFAP2B mRNA (PMID 35163327)
- [Zeranol co-treated with perfluorooctanoic acid] results in increased expression of TFAP4 mRNA (PMID 35163327)
- [Zeranol co-treated with perfluorooctanoic acid] results in decreased expression of TFCP2L1 mRNA (PMID 35163327)
- [Zeranol co-treated with perfluorooctanoic acid] results in decreased expression of TFRC mRNA (PMID 35163327)
- [Zeranol co-treated with perfluorooctanoic acid] results in decreased expression of TGFA mRNA (PMID 35163327)
- [Zeranol co-treated with perfluorooctanoic acid] results in increased expression of TGFB3 mRNA (PMID 35163327)
- [Zeranol co-treated with perfluorooctanoic acid] results in increased expression of TGFBI mRNA (PMID 35163327)
- [Zeranol co-treated with perfluorooctanoic acid] results in decreased expression of TGIF1 mRNA (PMID 35163327)
- [Zeranol co-treated with perfluorooctanoic acid] results in decreased expression of TGIF2 mRNA (PMID 35163327)
- [Zeranol co-treated with perfluorooctanoic acid] results in decreased expression of TGM1 mRNA (PMID 35163327)
- [Zeranol co-treated with perfluorooctanoic acid] results in decreased expression of TGM3 mRNA (PMID 35163327)
- [Zeranol co-treated with perfluorooctanoic acid] results in decreased expression of TGM6 mRNA (PMID 35163327)
- [Zeranol co-treated with perfluorooctanoic acid] results in increased expression of THBD mRNA (PMID 35163327)
- [Zeranol co-treated with perfluorooctanoic acid] results in increased expression of THBS2 mRNA (PMID 35163327)
- [Zeranol co-treated with perfluorooctanoic acid] results in decreased expression of THBS3 mRNA (PMID 35163327)
- [Zeranol co-treated with perfluorooctanoic acid] results in decreased expression of THBS4 mRNA (PMID 35163327)
- [Zeranol co-treated with perfluorooctanoic acid] results in decreased expression of THEM5 mRNA (PMID 35163327)
- [Zeranol co-treated with perfluorooctanoic acid] results in increased expression of THRSP mRNA (PMID 35163327)
- [Zeranol co-treated with perfluorooctanoic acid] results in decreased expression of TIAM1 mRNA (PMID 35163327)
- [Zeranol co-treated with perfluorooctanoic acid] results in decreased expression of TIMM8B mRNA (PMID 35163327)
- [Zeranol co-treated with perfluorooctanoic acid] results in increased expression of TIMP3 mRNA (PMID 35163327)
- [Zeranol co-treated with perfluorooctanoic acid] results in increased expression of TIMP4 mRNA (PMID 35163327)
- [Zeranol co-treated with perfluorooctanoic acid] results in increased expression of TINAGL1 mRNA (PMID 35163327)
- [Zeranol co-treated with perfluorooctanoic acid] results in increased expression of TLCD2 mRNA (PMID 35163327)
- [Zeranol co-treated with perfluorooctanoic acid] results in increased expression of TM4SF4 mRNA (PMID 35163327)
- [Zeranol co-treated with perfluorooctanoic acid] results in decreased expression of TMC4 mRNA (PMID 35163327)
- [Zeranol co-treated with perfluorooctanoic acid] results in increased expression of TMEM102 mRNA (PMID 35163327)
- [Zeranol co-treated with perfluorooctanoic acid] results in increased expression of TMEM106A mRNA (PMID 35163327)
- [Zeranol co-treated with perfluorooctanoic acid] results in increased expression of TMEM120B mRNA (PMID 35163327)
- [Zeranol co-treated with perfluorooctanoic acid] results in decreased expression of TMEM128 mRNA (PMID 35163327)
- [Zeranol co-treated with perfluorooctanoic acid] results in increased expression of TMEM128 mRNA (PMID 35163327)
- [Zeranol co-treated with perfluorooctanoic acid] results in increased expression of TMEM132E mRNA (PMID 35163327)
- [Zeranol co-treated with perfluorooctanoic acid] results in decreased expression of TMEM150C mRNA (PMID 35163327)
- [Zeranol co-treated with perfluorooctanoic acid] results in increased expression of TMEM154 mRNA (PMID 35163327)
- [Zeranol co-treated with perfluorooctanoic acid] results in increased expression of TMEM158 mRNA (PMID 35163327)
- [Zeranol co-treated with perfluorooctanoic acid] results in increased expression of TMEM160 mRNA (PMID 35163327)
- [Zeranol co-treated with perfluorooctanoic acid] results in decreased expression of TMEM165 mRNA (PMID 35163327)
- [Zeranol co-treated with perfluorooctanoic acid] results in decreased expression of TMEM167A mRNA (PMID 35163327)
- [Zeranol co-treated with perfluorooctanoic acid] results in increased expression of TMEM178A mRNA (PMID 35163327)
- [Zeranol co-treated with perfluorooctanoic acid] results in increased expression of TMEM182 mRNA (PMID 35163327)
- [Zeranol co-treated with perfluorooctanoic acid] results in decreased expression of TMEM199 mRNA (PMID 35163327)
- [Zeranol co-treated with perfluorooctanoic acid] results in decreased expression of TMEM200A mRNA (PMID 35163327)
- [Zeranol co-treated with perfluorooctanoic acid] results in decreased expression of TMEM200C mRNA (PMID 35163327)
- [Zeranol co-treated with perfluorooctanoic acid] results in decreased expression of TMEM229A mRNA (PMID 35163327)
- [Zeranol co-treated with perfluorooctanoic acid] results in decreased expression of TMEM233 mRNA (PMID 35163327)
- [Zeranol co-treated with perfluorooctanoic acid] results in increased expression of TMEM243 mRNA (PMID 35163327)
- [Zeranol co-treated with perfluorooctanoic acid] results in increased expression of TMEM252 mRNA (PMID 35163327)
- [Zeranol co-treated with perfluorooctanoic acid] results in decreased expression of TMEM258B mRNA (PMID 35163327)
- [Zeranol co-treated with perfluorooctanoic acid] results in decreased expression of TMEM35A mRNA (PMID 35163327)
- [Zeranol co-treated with perfluorooctanoic acid] results in decreased expression of TMEM35B mRNA (PMID 35163327)
- [Zeranol co-treated with perfluorooctanoic acid] results in decreased expression of TMEM38A mRNA (PMID 35163327)
- [Zeranol co-treated with perfluorooctanoic acid] results in decreased expression of TMEM45A mRNA (PMID 35163327)
